MNXR95557: 1-acylglycerol-3-phosphate O-acyltransferase 1

Reaction: Phosphatidic acid (homo sapiens) + CoA = Rtotalcoa c + Lysophosphatidic acid (homo sapiens)
Not balanced or not checked.
Compounds:
- Phosphatidic acid (homo sapiens) (MNXM1107824; biggM:pa_hs), C5H5O8P*2, charge -2, SMILES [*]C(=O)OCC(COP(=O)([O-])[O-])OC([*])=O
- CoA (MNXM727276; chebi:57287), C21H32N7O16P3S, charge -4, SMILES CC(C)(COP(=O)([O-])OP(=O)([O-])OC[C@H]1O[C@@H](N2C=NC3=C2N=CN=C3N)[C@H](O)[C@@H]1OP(=O)([O-])[O-])[C@@H](O)C(=O)NCCC(=O)NCCS
- Rtotalcoa c (MNXM4801; biggM:Rtotalcoa), C22H31N7O17P3S*, charge -4, SMILES [*]C(=O)SCCNC(=O)CCNC(=O)[C@H](O)C(C)(C)COP(=O)([O-])OP(=O)([O-])OC[C@H]1O[C@@H](N2C=NC3=C2N=CN=C3N)[C@H](O)[C@@H]1OP(=O)([O-])[O-]
- Lysophosphatidic acid (homo sapiens) (MNXM734214; biggM:alpa_hs), C21H41O7P, charge 0, SMILES CCCCCCCC/C=C\CCCCCCCC(=O)OCC(O)COP(=O)(O)O

The same reaction in each source database:
- BiGG AGPAT1 (1-acylglycerol-3-phosphate O-acyltransferase 1): Coenzyme A + Phosphatidic acid (homo sapiens) = Rtotal2coa c + Lysophosphatidic acid (homo sapiens)
- BiGG AGPAT1_1 (1-Acylglycerol-3-Phosphate O-Acyltransferase 1): Coenzyme A + Phosphatidic acid (homo sapiens) = 2 H+ + Rtotal2coa c + Lysophosphatidic acid (homo sapiens)
